Interphotoreceptor matrix proteoglycan 2 (gene IMPG2, UniProt Q9BZV3, HMDBP10896, locus 3q12.2-q12.3); also called IPM 200, Interphotoreceptor matrix proteoglycan of 200 kDa, Sialoprotein associated with cones and rods proteoglycan, Spacrcan

Organism: Homo sapiens
Location: Membrane; Single-pass type I membrane protein (Potential)
General function: Involved in extracellular matrix structural constituent
Specific function: Chondroitin sulfate- and hyaluronan-binding proteoglycan involved in the organization of interphotoreceptor matrix; may participate in the maturation and maintenance of the light- sensitive photoreceptor outer segment. Binds heparin
Domains: SEA (PF01390)

Associated metabolites:
Hyaluronic acid

References:
PMID 16641997, PMID 10542133, PMID 10702256, PMID 11726612